MIR378A (Homo sapiens): relations recorded in Comparative Toxicogenomics Database

MIR378A is affected by Arsenic Trioxide [PMID 22072212]; Diosbulbin B [PMID 30145177]; biphenyl-4-amine [PMID 24857880]; hydrogen peroxide [PMID 26339600]; hydroquinone [PMID 28733890]; paracetamol [PMID 25092309, 28545106]; sodium arsenite [PMID 29207610, 34032870].